Curated chemical-gene interactions, Comparative Toxicogenomics Database
Organism: Cricetulus griseus

The compound results in increased mutagenesis of gene:
- TK1 (PMID 6828043)

Effects on cell and tissue processes:
- the compound results in increased negative regulation of mitotic cell cycle, in CHO Cells (PMID 6828043)

Compound: kaempferol (MeSH C006552)
